# Oculopalatoskeletal syndrome
Organism: Homo sapiens
Source: DisGeNet, disease

Members (2):
1. COLEC11, MASP1